*Alanine and Aspartate Metabolism in Trypanosoma cruzi Dm28c
Subsystem of iIS312_Trypomastigote, a genome-scale metabolic model of Trypanosoma cruzi Dm28c. It holds 6 reactions and 8 genes.

reaction | equation | compartment | EC | gene rule | PMID
Asparagine synthetase | L-Aspartate + ATP C10H12N5O13P3 + Ammonia => ADP C10H12N5O10P2 + L-Asparagine + Phosphate | cytosol | - | TCDM_01307 | -
Asparaginyl-tRNA synthetase | L-Asparagine + ATP C10H12N5O13P3 + TRNA Asn C10H17O10PR2 => AMP C10H12N5O7P + L-Asparaginyl-tRNA(Asn) + Diphosphate | cytosol | 6.1.1.22 | TCDM_04713 | -
Aspartyl-tRNA synthetase | L-Aspartate + ATP C10H12N5O13P3 + TRNA(Asp) => AMP C10H12N5O7P + L-Aspartyl-tRNA(Asp) + Diphosphate | cytosol | 6.1.1.12, 6.1.1.23 | TCDM_08491 or TCDM_09037 | - Closed in the default model.
L-asparaginase (glycosome) | L-Asparagine + H2O => L-Aspartate + Ammonium | peroxisome/glyoxysome | - | TCDM_02896 | -
Alanine racemase | L-Alanine <=> D-Alanine | cytosol | 5.1.1.1 | TCDM_08452 or TCDM_08914 | -
Alanyl-tRNA synthetase | L-Alanine + ATP C10H12N5O13P3 + TRNA(Ala) => L-Alanyl-tRNA(Ala) + AMP C10H12N5O7P + Diphosphate | cytosol | 6.1.1.7 | TCDM_08637 | - Closed in the default model.